# BARD1 (BRCA1 associated RING domain 1)

Organism: Homo sapiens
Source: CollecTRI2
Regulator class: other regulator or complex
Content: signed links from curated resources and from text mining of abstracts (ExTRI2); counts in brackets are statements of an increase or a decrease

Activated targets (1):
- ESR1 (estrogen receptor 1): TRRUST; PMID 20060929
